A KEGG ortholog group

## Functional classification
  KEGG Orthology (KO) > Not Included in Pathway or Brite > Unclassified: metabolism > Enzymes with EC numbers
  Enzymes > 1. Oxidoreductases > 1.14  Acting on paired donors, with incorporation or reduction of molecular oxygen > 1.14.19  With oxidation of a pair of donors resulting in the reduction of O2 to two molecules of water > 1.14.19.13  this ortholog

Name of this ortholog: acyl-CoA 15-desaturase
KEGG ortholog K21707
Symbol: DES3
EC: 1.14.19.13

## References
  Pan Z et al. Functional characterization of desaturases involved in the formation of the terminal double bond of an unusual 16:3Delta(9,12,150) fatty acid isolated from Sorghum bicolor root hairs. J Biol Chem 282:4326-35 (2007) doi:10.1074/jbc.M606343200
